trans-2-Methyl-5-isopropylhexa-2,5-dienoyl-CoA (cpd08742) in ModelSEED biochemistry

formula C31H46N7O17P3S, charge -4, mass 914.0; SMILES C=C(C/C=C(\C)C(=O)SCCNC(=O)CCNC(=O)[C@H](O)C(C)(C)COP(=O)([O-])OP(=O)([O-])OC[C@H]1O[C@@H](n2cnc3c(N)ncnc32)[C@H](O)[C@@H]1OP(=O)([O-])[O-])C(C)C; InChIKey MPYXOYHSKAAPLW-AVJOVGNRSA-J

KEGG C11945; BiGG t2m26dcoa

Formed in:
- ATP + CoA + trans-2-Methyl-5-isopropylhexa-2,5-dienoic acid <=> PPi + AMP + trans-2-Methyl-5-isopropylhexa-2,5-dienoyl-CoA (rxn11669, EC 6.2.1.-)
Consumed in:
- Phosphate + AMP + trans-2-Methyl-5-isopropylhexa-2,5-dienoyl-CoA => ATP + CoA + trans-2-Methyl-5-isopropylhexa-2,5-dienoic acid (rxn04273, EC 6.2.1.-)
- H2O + trans-2-Methyl-5-isopropylhexa-2,5-dienoyl-CoA <=> 3-Hydroxy-2,6-dimethyl-5-methylene-heptanoyl-CoA (rxn04275, EC 4.2.1.17)